Organism: Methanothermobacter thermautotrophicus (strain ATCC 29096 / DSM 1053 / JCM 10044 / NBRC 100330 / Delta H) (Methanobacterium thermoautotrophicum)

Sub-pathway: L-histidine from 5-phospho-alpha-D-ribose 1-diphosphate
Step 1 of 9: ATP phosphoribosyltransferase, gene hisG (MTH_1506), UniProt O27550, EC 2.4.2.17
  1-(5-phospho-beta-D-ribosyl)-ATP + diphosphate = 5-phospho-alpha-D-ribose 1-diphosphate + ATP [RHEA:18473]
  Cofactors: Mg(2+)
  Regulation: Feedback inhibited by histidine.
  Location: Cytoplasm
  Function: Catalyzes the condensation of ATP and 5-phosphoribose 1-diphosphate to form N'-(5'-phosphoribosyl)-ATP (PR-ATP). Has a crucial role in the pathway because the rate of histidine biosynthesis seems to be controlled primarily by regulation of HisG enzymatic activity (By similarity).
Step 2 of 9: Phosphoribosyl-ATP pyrophosphatase, gene hisE (MTH_1283), UniProt O27344, EC 3.6.1.31
  1-(5-phospho-beta-D-ribosyl)-ATP + H2O = 1-(5-phospho-beta-D-ribosyl)-5'-AMP + diphosphate + H(+) [RHEA:22828]
  Location: Cytoplasm
Step 3 of 9: Phosphoribosyl-AMP cyclohydrolase, gene hisI (MTH_245), UniProt O26347, EC 3.5.4.19
  1-(5-phospho-beta-D-ribosyl)-5'-AMP + H2O = 1-(5-phospho-beta-D-ribosyl)-5-[(5-phospho-beta-D-ribosylamino)methylideneamino]imidazole-4-carboxamide [RHEA:20049] PMID:16042384
  Cofactors: Mg(2+), Zn(2+)
  Location: Cytoplasm
  Evidence for the pathway: by sequence model
Step 4 of 9: 1-(5-phosphoribosyl)-5-[(5-phosphoribosylamino)methylideneamino] imidazole-4-carboxamide isomerase, gene hisA (MTH_843), UniProt O26931, EC 5.3.1.16
  1-(5-phospho-beta-D-ribosyl)-5-[(5-phospho-beta-D-ribosylamino)methylideneamino]imidazole-4-carboxamide = 5-[(5-phospho-1-deoxy-D-ribulos-1-ylimino)methylamino]-1-(5-phospho-beta-D-ribosyl)imidazole-4-carboxamide [RHEA:15469]
  Location: Cytoplasm
Step 5 of 9: Imidazole glycerol phosphate synthase subunit HisF, gene hisF (MTH_1343), UniProt O27398, EC 4.3.2.10
  5-[(5-phospho-1-deoxy-D-ribulos-1-ylimino)methylamino]-1-(5-phospho-beta-D-ribosyl)imidazole-4-carboxamide + L-glutamine = D-erythro-1-(imidazol-4-yl)glycerol 3-phosphate + 5-amino-1-(5-phospho-beta-D-ribosyl)imidazole-4-carboxamide + L-glutamate + H(+) [RHEA:24793]
  Location: Cytoplasm
Step 5 of 9: Imidazole glycerol phosphate synthase subunit HisH, gene hisH (MTH_1524), UniProt O27568, EC 4.3.2.10, 3.5.1.2
  5-[(5-phospho-1-deoxy-D-ribulos-1-ylimino)methylamino]-1-(5-phospho-beta-D-ribosyl)imidazole-4-carboxamide + L-glutamine = D-erythro-1-(imidazol-4-yl)glycerol 3-phosphate + 5-amino-1-(5-phospho-beta-D-ribosyl)imidazole-4-carboxamide + L-glutamate + H(+) [RHEA:24793]
  L-glutamine + H2O = L-glutamate + NH4(+) [RHEA:15889]
  Location: Cytoplasm
  Function: IGPS catalyzes the conversion of PRFAR and glutamine to IGP, AICAR and glutamate. The HisH subunit catalyzes the hydrolysis of glutamine to glutamate and ammonia as part of the synthesis of IGP and AICAR. The resulting ammonia molecule is channeled to the active site of HisF (By similarity).
Step 6 of 9: Imidazoleglycerol-phosphate dehydratase, gene hisB (MTH_1467), UniProt Q50504, EC 4.2.1.19
  D-erythro-1-(imidazol-4-yl)glycerol 3-phosphate = 3-(imidazol-4-yl)-2-oxopropyl phosphate + H2O [RHEA:11040]
  Location: Cytoplasm
  Evidence for the pathway: by sequence model
Step 7 of 9: Histidinol-phosphate aminotransferase, gene hisC (MTH_1587), UniProt O27624, EC 2.6.1.9
  L-histidinol phosphate + 2-oxoglutarate = 3-(imidazol-4-yl)-2-oxopropyl phosphate + L-glutamate [RHEA:23744]
  Cofactors: pyridoxal 5'-phosphate
Step 9 of 9: Histidinol dehydrogenase, gene hisD (MTH_225), UniProt O26327, EC 1.1.1.23
  L-histidinol + 2 NAD(+) + H2O = L-histidine + 2 NADH + 3 H(+) [RHEA:20641]
  Cofactors: Zn(2+)
  Function: Catalyzes the sequential NAD-dependent oxidations of L-histidinol to L-histidinaldehyde and then to L-histidine.

Pathway: L-histidine biosynthesis (amino-acid biosynthesis) in Methanothermobacter thermautotrophicus (strain ATCC 29096 / DSM 1053 / JCM 10044 / NBRC 100330 / Delta H) (Methanobacterium thermoautotrophicum).
